MNXR197937: S-adenosyl-L-methionine:(RS)-norcoclaurine 6-O-methyltransferase

Reaction: S-adenosyl-L-homocysteine (MNXM1102167) + (S)-coclaurine (MNXM1370976) + H(+) (MNXM1) = S-adenosyl-L-methionine (MNXM1363767) + (S)-norcoclaurine (MNXM1371122)
Mass and charge balanced.
Compounds:
- S-adenosyl-L-homocysteine (MNXM1102167; chebi:57856), C14H20N6O5S, charge 0, SMILES NC1=NC=NC2=C1N=CN2[C@@H]1O[C@H](CSCC[C@H]([NH3+])C(=O)[O-])[C@@H](O)[C@H]1O
- (S)-coclaurine (MNXM1370976; chebi:57581), C17H20NO3, charge 1, SMILES COC1=C(O)C=C2C(=C1)CC[NH2+][C@H]2CC1=CC=C(O)C=C1
- H(+) (MNXM1; mnx:PROTON), H, charge 1, SMILES [H+]
- S-adenosyl-L-methionine (MNXM1363767; chebi:59789), C15H23N6O5S, charge 1, SMILES C[S+](CC[C@H]([NH3+])C(=O)[O-])C[C@H]1O[C@@H](N2C=NC3=C2N=CN=C3N)[C@H](O)[C@@H]1O
- (S)-norcoclaurine (MNXM1371122; chebi:58253), C16H18NO3, charge 1, SMILES OC1=CC=C(C[C@@H]2[NH2+]CCC3=C2C=C(O)C(O)=C3)C=C1
EC numbers: 2.1.1.128 ((RS)-norcoclaurine 6-O-methyltransferase)

The same reaction in each source database:
- KEGG R05123 (S-adenosyl-L-methionine:(RS)-norcoclaurine 6-O-methyltransferase): S-Adenosyl-L-methionine + (S)-Norcoclaurine <=> S-Adenosyl-L-homocysteine + (S)-Coclaurine
- MetaCyc 2.1.1.128-RXN: S-adenosyl-L-methionine + (S)-norcoclaurine => H+ + S-adenosyl-L-homocysteine + (S)-coclaurine
- Rhea 31907: (S)-norcoclaurine + S-adenosyl-L-methionine = (S)-coclaurine + S-adenosyl-L-homocysteine + H(+)
- ModelSEED rxn03472 (S-Adenosyl-L-methionine:(RS)-norcoclaurine 6-O-methyltransferase; (R,S)-norcoclaurine 6-O-methyltransferase; R05123): S-Adenosyl-L-methionine + (S)-Norcoclaurine = S-Adenosyl-homocysteine + H+ + (S)-Coclaurine
- ModelSEED rxn32609 ((R,S)-norcoclaurine 6-O-methyltransferase; S-Adenosyl-L-methionine:(RS)-norcoclaurine 6-O-methyltransferase; rxn38_x): S-Adenosyl-L-methionine + (S)-Norcoclaurine = S-Adenosyl-homocysteine + H+ + (S)-Coclaurine
